Gluconeogenesis in Acinetobacter baumannii (strain AB307-0294)

Class: Carbohydrate biosynthesis

Member: Phosphoenolpyruvate carboxykinase [GTP], gene pckG (ABBFA_000807), UniProt B7GY31, EC 4.1.1.32
  oxaloacetate + GTP = phosphoenolpyruvate + GDP + CO2 [RHEA:10388]
  Cofactors: Mn(2+)
  Location: Cytoplasm
  Evidence for the pathway: by sequence model
Member: Glucose-6-phosphate isomerase, gene pgi (ABBFA_003447), UniProt B7H2H4, EC 5.3.1.9
  alpha-D-glucose 6-phosphate = beta-D-fructose 6-phosphate [RHEA:11816]
  Location: Cytoplasm
  Evidence for the pathway: by sequence model
Member: Triosephosphate isomerase, gene tpiA (ABBFA_003206), UniProt B7H1F6, EC 5.3.1.1
  D-glyceraldehyde 3-phosphate = dihydroxyacetone phosphate [RHEA:18585]
  Location: Cytoplasm
  Evidence for the pathway: by sequence model
